Pathway figure: Interaction between the transmembrane domains of Sho1 and Opy2 enhances the signaling efficiency of the Hog1 MAP kinase cascade in Saccharomyces cerevisiae
Paper: Interaction between the transmembrane domains of Sho1 and Opy2 enhances the signaling efficiency of the Hog1 MAP kinase cascade in Saccharomyces cerevisiae. Tomomi Takayama, et al. PLoS One. 2019;14(1):e0211380. PMC6347418, F1
Automatic matches of the figure's words to Homo sapiens gene names (unchecked): MAPK9, MAPK11, MAPK8, MAPK13, MAPK1, MAPK3, MAPK10, MAP2K6, MAPK12, MAP2K3, CDC42, MAP2K5, MAPK14, BUB1B, STK24, MAP2K4, MAP2K7

Caption: Proteins that are only involved in the SHO1 branch are shown in light green. Proteins that are specific to the SLN1 branch are colored light blue. Pbs2 and Hog1 are common to both the SHO1 and SLN1 branches. The proteins separated by a thrash (/) are functionally redundant. The yellow horizontal bar represents the plasma membrane (PM). Arrows indicate activation, whereas the inverted T-shaped bars represent inhibition. Double-headed arrows indicate the physical interactions of the proteins. Not all the known components or interactions are shown.
